EC 1.13.11.60, linoleate 8R-lipoxygenase (SABIO-RK enzyme)
Class: Oxidoreductases > Acting on single donors with incorporation of molecular oxygen > With incorporation of two atoms of oxygen

Reactions measured:
- O2 + Linoleate <-> 8(R)-HPODE